# Tentoxin
KEGG compound C08441

Properties
- Formula: C22H30N4O4
- Exact mass: 414.2267
- Mol weight: 414.50

Classification
- Natural toxins > Fungal toxins > Mycotoxins > Others

Cross-references
- CAS: 28540-82-1
- PubChem: 10635
- ChEBI: 9439
- KNApSAcK: C00001521
- PDB-CCD: TTX[PDBj]
- J-GLOBAL: J34.249A
